Caption: Impact of autophagy on the cellular effectors of liver fibrogenesis. (a) Autophagy drives hepatic stellate cell activation from a quiescent, lipid-rich to a myofibroblastic, fibrogenic phenotype. In response to chronic liver injury, quiescent hepatic stellate cells lose their retinyl ester-containing lipid droplets and acquire myofibroblastic features, associated with fibrogenic properties. Autophagy in hepatic stellate cells is stimulated by oxidative and endoplasmic reticulum stress and may serve to provide free fatty acids from retinyl esters, thereby supplying the energy required for initiating and perpetuating the fibrogenic phenotype. (b) Autophagy as a protective anti-inflammatory process with antifibrogenic properties. Hepatic macrophage autophagy stimulates an anti-inflammatory pathway, that reuses the production of IL1 alpha and IL1 beta, resulting in inhibition of liver fibrogenesis. In addition, inhibition of Th17 polarisation by IL1 alpha and beta may also contribute to the antifibrogenic effects of macrophagic autophagy. (c) Hepatoprotective properties of autophagy may contribute to inhibition of fibrogenesis. Autophagy is generally considered as a survival pathway for hepatocytes, therefore limiting oxidative stress profibrogenic pathways for hepatic stellate cells such as ER stress and mitochondrial damage.
Paper: Autophagy: A Multifaceted Partner in Liver Fibrosis. Ariane Mallat, et al. Biomed Res Int. 2014;2014:869390. PMC4164803, F1
Pathway figure: Impact of autophagy on the cellular effectors of liver fibrogenesis
